Organism: Homo sapiens
Source: DisGeNet, disease

Members (3):
HRAS, KRAS, NRAS

Category: Organoid Nevus Phakomatosis